Cisplatin (part 3 of 8)
Rattus norvegicus, Comparative Toxicogenomics Database, MeSH D002945

- 3-methyladenine inhibits the reaction [Berberine inhibits the reaction [Cisplatin results in decreased expression of KL mRNA]] (PMID 39645019)
- Berberine inhibits the reaction [Cisplatin results in decreased expression of KL mRNA] (PMID 39645019)
- KYAT1 mRNA affects the susceptibility to Cisplatin (PMID 21640784)
- thymoquinone inhibits the reaction [Cisplatin results in decreased activity of LAP3 protein] (PMID 33832332)
- 3-methyladenine inhibits the reaction [Berberine inhibits the reaction [Cisplatin results in increased expression of LCN2 protein]] (PMID 39645019)
- Berberine inhibits the reaction [Cisplatin results in increased expression of LCN2 protein] (PMID 39645019)
- Cisplatin results in increased expression of and results in increased export of LCN2 protein (PMID 32110797)
- [clemizole co-treated with Cisplatin] results in increased expression of LCN2 protein (PMID 37102204)
- clemizole inhibits the reaction [Cisplatin results in increased expression of LCN2 protein] (PMID 37102204)
- LCN2 protein results in increased susceptibility to Cisplatin (PMID 19860839)
- vanillin inhibits the reaction [Cisplatin results in increased expression of LCN2 protein] (PMID 29216766)
- [citrus pectin co-treated with Cisplatin] results in increased localization of LGALS3 protein (PMID 38522819)
- 2-tert-butylhydroquinone inhibits the reaction [Cisplatin results in decreased expression of LHB protein] (PMID 32565124)
- er-xian decoction inhibits the reaction [Cisplatin results in increased expression of LHB protein] (PMID 36567042)
- Estradiol inhibits the reaction [Cisplatin results in increased expression of LHB protein] (PMID 36567042)
- er-xian decoction inhibits the reaction [Cisplatin results in increased expression of LMNA protein] (PMID 36567042)
- Estradiol inhibits the reaction [Cisplatin results in increased expression of LMNA protein] (PMID 36567042)
- saponin Rb1, Panax notoginsenoside promotes the reaction [Cisplatin results in increased expression of MAP1LC3A protein] (PMID 25598344)
- Chloroquine promotes the reaction [Cisplatin results in increased expression of MAP1LC3B protein modified form] (PMID 29476062)
- Pentoxifylline inhibits the reaction [Cisplatin results in decreased expression of MAP1LC3B protein modified form] (PMID 32777238)
- MAP2K6 protein results in decreased susceptibility to Cisplatin (PMID 19578154)
- trichostatin A inhibits the reaction [Cisplatin results in decreased expression of MAP2K6 mRNA] (PMID 23558232)
- Pentoxifylline inhibits the reaction [Cisplatin results in increased expression of MAP3K7 protein] (PMID 32777238)
- Linagliptin inhibits the reaction [Cisplatin results in increased phosphorylation of MAPK1 protein] (PMID 39102946)
- Thymic Factor, Circulating inhibits the reaction [Cisplatin results in increased phosphorylation of MAPK1 protein] (PMID 16154539)
- Linagliptin inhibits the reaction [Cisplatin results in increased phosphorylation of MAPK3 protein] (PMID 39102946)
- Thymic Factor, Circulating inhibits the reaction [Cisplatin results in increased phosphorylation of MAPK3 protein] (PMID 16154539)
- Lovastatin inhibits the reaction [Cisplatin results in increased expression of MAPK8 protein modified form] (PMID 26739623)
- N-Acetylcysteinamide inhibits the reaction [Cisplatin results in increased phosphorylation of MAPK8 protein] (PMID 15147517)
- Lovastatin inhibits the reaction [Cisplatin results in increased expression of MAPK9 protein modified form] (PMID 26739623)
- N-Acetylcysteinamide inhibits the reaction [Cisplatin results in increased phosphorylation of MAPK9 protein] (PMID 15147517)
- Cisplatin promotes the reaction [NFE2L2 protein results in increased expression of MDM2 mRNA] (PMID 35842499)
- NFE2L2 protein inhibits the reaction [Cisplatin results in decreased expression of MDM2 mRNA] (PMID 35842499)
- NFE2L2 protein inhibits the reaction [Cisplatin results in decreased expression of MDM2 protein] (PMID 35842499)
- Cisplatin results in decreased expression of and results in decreased secretion of MIR122 mRNA (PMID 30682439)
- Cisplatin results in decreased expression of and results in decreased secretion of MIR143 mRNA (PMID 30682439)
- Melatonin inhibits the reaction [Cisplatin results in increased expression of MIR21 mRNA] (PMID 36006825)
- Pentoxifylline inhibits the reaction [Cisplatin results in decreased expression of MIR26B mRNA] (PMID 32777238)
- Cisplatin inhibits the reaction [crocin results in increased expression of MIR29B1 mRNA] (PMID 32259551)
- crocin inhibits the reaction [Cisplatin results in decreased expression of MIR29B1 mRNA] (PMID 32259551)
- betanin inhibits the reaction [Cisplatin results in increased expression of MIR34A mRNA] (PMID 33661552)
- Pentoxifylline inhibits the reaction [Cisplatin results in increased expression of MIR34A mRNA] (PMID 32777238)
- 2-((aminocarbonyl)amino)-5-(4-fluorophenyl)-3-thiophenecarboxamide inhibits the reaction [Cisplatin results in increased expression of MIR375 mRNA] (PMID 28119452)
- TP53 protein mutant form inhibits the reaction [Cisplatin results in increased expression of MIR375 mRNA] (PMID 28119452)
- Cisplatin inhibits the reaction [crocin results in increased expression of MIR9-1 mRNA] (PMID 32259551)
- crocin inhibits the reaction [Cisplatin results in decreased expression of MIR9-1 mRNA] (PMID 32259551)
- Pentoxifylline inhibits the reaction [Cisplatin results in decreased expression of MIRLET7B mRNA] (PMID 32777238)
- Oxytocin inhibits the reaction [Cisplatin results in increased expression of MKNK2 mRNA] (PMID 21993003)
- acetovanillone inhibits the reaction [Cisplatin results in increased activity of MPO protein] (PMID 24291008)
- fisetin inhibits the reaction [Cisplatin results in increased activity of MPO protein] (PMID 25184746)
- pycnogenols inhibits the reaction [Cisplatin results in increased activity of MPO protein] (PMID 20676799)
- theaflavin inhibits the reaction [Cisplatin results in increased activity of MPO protein] (PMID 39978533)
- 3-methyladenine inhibits the reaction [Berberine inhibits the reaction [Cisplatin results in increased phosphorylation of MTOR protein]] (PMID 39645019)
- Berberine inhibits the reaction [Cisplatin results in increased phosphorylation of MTOR protein] (PMID 39645019)
- Pentoxifylline inhibits the reaction [Cisplatin results in increased expression of MTOR protein] (PMID 32777238)
- crocin inhibits the reaction [Cisplatin results in increased expression of MYD88 mRNA] (PMID 32259551)
- crocin inhibits the reaction [Cisplatin results in increased expression of MYD88 protein] (PMID 32259551)
- 2-tert-butylhydroquinone inhibits the reaction [Cisplatin results in decreased expression of NFE2L2 mRNA] (PMID 32565124)
- 6-chloro-2,3,4,9-tetrahydro-1H-carbazole-1-carboxamide inhibits the reaction [betanin inhibits the reaction [Cisplatin results in decreased expression of and affects the localization of NFE2L2 protein]] (PMID 33661552)
- 7-hydroxycoumarin inhibits the reaction [Cisplatin results in decreased expression of NFE2L2 mRNA] (PMID 33522649)
- 7-hydroxycoumarin inhibits the reaction [Cisplatin results in decreased expression of NFE2L2 protein] (PMID 33522649)
- acetovanillone inhibits the reaction [Cisplatin results in increased expression of NFE2L2 mRNA] (PMID 24291008)
- betanin inhibits the reaction [Cisplatin results in decreased expression of and affects the localization of NFE2L2 protein] (PMID 33661552)
- Cisplatin inhibits the reaction [NFE2L2 protein results in increased expression of PLK1 mRNA] (PMID 35842499)
- Cisplatin promotes the reaction [NFE2L2 protein modified form binds to PLK2 protein] (PMID 35842499)
- Cisplatin results in decreased expression of and affects the localization of NFE2L2 protein (PMID 33661552)
- Cisplatin results in increased expression of and results in increased phosphorylation of NFE2L2 protein (PMID 35842499)
- crocin inhibits the reaction [Cisplatin results in decreased expression of NFE2L2 protein] (PMID 32259551)
- NFE2L2 protein affects the reaction [Cisplatin results in increased expression of PLK2 protein] (PMID 35842499)
- NFE2L2 protein inhibits the reaction [Cisplatin results in decreased expression of PLK1 protein] (PMID 35842499)
- NFE2L2 protein inhibits the reaction [Cisplatin results in increased expression of PLK2 mRNA] (PMID 35842499)
- NFE2L2 protein inhibits the reaction [Cisplatin results in increased expression of PLK2 protein] (PMID 35842499)
- NFE2L2 protein inhibits the reaction [Cisplatin results in increased expression of TP53 mRNA] (PMID 35842499)
- NFE2L2 protein inhibits the reaction [Cisplatin results in increased expression of TP53 protein] (PMID 35842499)
- PLK2 protein affects the reaction [Cisplatin results in increased expression of NFE2L2 mRNA] (PMID 35842499)
- Roflumilast promotes the reaction [Cisplatin results in increased expression of NFE2L2 mRNA] (PMID 33757793)
- salvianolic acid B inhibits the reaction [Cisplatin results in decreased expression of NFE2L2 protein] (PMID 33952797)
- Silymarin inhibits the reaction [Cisplatin results in increased expression of NFE2L2 protein] (PMID 27616468)
- Tadalafil promotes the reaction [Cisplatin results in increased expression of NFE2L2 mRNA] (PMID 32621855)
- tangeretin inhibits the reaction [Cisplatin results in increased expression of NFE2L2 protein] (PMID 27616468)
- theaflavin inhibits the reaction [Cisplatin results in decreased expression of NFE2L2 protein] (PMID 39978533)
- theaflavin inhibits the reaction [theaflavin inhibits the reaction [Cisplatin results in decreased expression of NFE2L2 protein]] (PMID 39978533)
- naringin inhibits the reaction [Cisplatin results in increased expression of NFKB1 mRNA] (PMID 26120027, 26612654)
- rhoifolin inhibits the reaction [Cisplatin results in increased expression of NFKB1 protein] (PMID 37915485)
- 7-hydroxycoumarin inhibits the reaction [Cisplatin results in decreased expression of NFKBIA protein] (PMID 33522649)
- Cisplatin results in increased phosphorylation of and results in increased degradation of NFKBIA protein (PMID 25184746)
- fisetin inhibits the reaction [Cisplatin results in increased phosphorylation of and results in increased degradation of NFKBIA protein] (PMID 25184746)
- Omeprazole inhibits the reaction [Cisplatin results in decreased expression of NFKBIA protein] (PMID 32418911)
- Acetylcarnitine inhibits the reaction [Cisplatin results in decreased expression of NGF protein] (PMID 14654561)
- NGF protein results in decreased susceptibility to Cisplatin (PMID 10553948, 9622663)
- Tretinoin inhibits the reaction [Cisplatin results in decreased expression of NGF protein] (PMID 21865574)
- astragaloside A inhibits the reaction [Cisplatin results in increased expression of NLRP3 protein] (PMID 30842369)
- Lipopolysaccharides inhibits the reaction [Omeprazole inhibits the reaction [Cisplatin results in increased expression of NLRP3 protein]] (PMID 32418911)
- Omeprazole inhibits the reaction [Cisplatin results in increased expression of NLRP3 protein] (PMID 32418911)
- Ondansetron inhibits the reaction [Cisplatin results in increased expression of NLRP3 protein] (PMID 38437957)
- [Cisplatin results in increased expression of NOS1 mRNA] which results in increased abundance of Nitric Oxide (PMID 19038279)
- arjunolic acid inhibits the reaction [Cisplatin results in increased expression of NOS2] (PMID 25130312)
- [Cisplatin co-treated with Sildenafil Citrate] results in increased expression of NOS2 mRNA (PMID 19152827)
- [Cisplatin co-treated with Sildenafil Citrate] results in increased expression of NOS2 protein (PMID 19152827)
- fisetin inhibits the reaction [Cisplatin results in increased expression of NOS2 protein] (PMID 25184746)
- Grape Seed Proanthocyanidins inhibits the reaction [Cisplatin results in increased expression of NOS2 mRNA] (PMID 28371137)
- naringin inhibits the reaction [Cisplatin results in increased expression of NOS2 mRNA] (PMID 26612654)
- Resveratrol inhibits the reaction [Cisplatin results in increased expression of NOS2 protein] (PMID 33587916)
- Silymarin inhibits the reaction [Cisplatin results in increased expression of NOS2 protein] (PMID 27616468)
- Tadalafil inhibits the reaction [Cisplatin results in increased expression of NOS2 mRNA] (PMID 32621855)
- tangeretin inhibits the reaction [Cisplatin results in increased expression of NOS2 protein] (PMID 27616468)
- vanillin inhibits the reaction [Cisplatin results in increased expression of NOS2 protein] (PMID 29216766)
- zinc protoporphyrin inhibits the reaction [Tadalafil inhibits the reaction [Cisplatin results in increased expression of NOS2 mRNA]] (PMID 32621855)
- [Cisplatin co-treated with Sildenafil Citrate] results in increased expression of NOS3 mRNA (PMID 19152827)
- [Cisplatin co-treated with Sildenafil Citrate] results in increased expression of NOS3 protein (PMID 19152827)
- Eicosanoids analog inhibits the reaction [Cisplatin results in increased expression of NOX1 mRNA] (PMID 23603837)
- fisetin inhibits the reaction [Cisplatin results in increased expression of NOX4 mRNA] (PMID 25184746)
- Oxytocin inhibits the reaction [Cisplatin results in increased expression of NOXO1 mRNA] (PMID 21993003)
- [Cisplatin co-treated with clemizole] results in decreased expression of NPHS1 protein (PMID 37102204)
- clemizole inhibits the reaction [Cisplatin results in decreased expression of NPHS1 protein] (PMID 37102204)
- fisetin inhibits the reaction [Cisplatin results in decreased activity of NQO1 protein] (PMID 25184746)
- Roflumilast promotes the reaction [Cisplatin results in increased expression of NQO1 mRNA] (PMID 33757793)
- salvianolic acid B inhibits the reaction [Cisplatin results in decreased expression of NQO1 mRNA] (PMID 33952797)
- 5-aminoisoquinoline inhibits the reaction [Cisplatin results in increased export of OGA protein] (PMID 29599129)
- Curcumin inhibits the reaction [Cisplatin results in decreased expression of OPA1 protein] (PMID 28698153)
- ursodoxicoltaurine inhibits the reaction [Cisplatin results in increased expression of OS9 mRNA] (PMID 33631298)
- 5-aminoisoquinoline inhibits the reaction [Cisplatin results in increased expression of PARP1 protein] (PMID 29599129)
- 2-tert-butylhydroquinone inhibits the reaction [Cisplatin results in decreased expression of PCNA protein] (PMID 32565124)
- [Cisplatin co-treated with Azacitidine] results in decreased expression of PCNA protein (PMID 19723570)
- [Bleomycin co-treated with Cisplatin co-treated with Etoposide] results in increased expression of PDIA3 protein (PMID 24478030)
- Melatonin inhibits the reaction [Cisplatin results in decreased expression of PECR mRNA] (PMID 36006825)
- Cisplatin results in increased mutagenesis of and results in decreased activity of PIGA protein (PMID 27931811)
- er-xian decoction inhibits the reaction [Cisplatin results in increased expression of PIK3R1 protein] (PMID 36567042)
- Estradiol inhibits the reaction [Cisplatin results in increased expression of PIK3R1 protein] (PMID 36567042)
- Curcumin inhibits the reaction [Cisplatin results in increased expression of PINK1 protein] (PMID 28698153)
- Linagliptin inhibits the reaction [Cisplatin results in decreased expression of PINK1] (PMID 39102946)
- Omeprazole inhibits the reaction [Cisplatin results in increased expression of POU2F2 protein] (PMID 30452898)
- Cisplatin results in decreased expression of and results in decreased activity of PPARA protein (PMID 36006825)
- Melatonin inhibits the reaction [Cisplatin results in decreased expression of and results in decreased activity of PPARA protein] (PMID 36006825)
- Melatonin inhibits the reaction [Cisplatin results in decreased expression of PPARA mRNA] (PMID 36006825)
- Rosiglitazone inhibits the reaction [Cisplatin results in decreased expression of PPARB mRNA] (PMID 36228751)
- Rosiglitazone inhibits the reaction [Cisplatin results in decreased expression of PPARD mRNA] (PMID 36228751)
- 7-hydroxycoumarin inhibits the reaction [Cisplatin results in decreased expression of PPARG mRNA] (PMID 33522649)
- bisphenol A diglycidyl ether inhibits the reaction [Cisplatin results in decreased expression of PPARG mRNA] (PMID 22989705)
- Pioglitazone inhibits the reaction [Cisplatin results in decreased expression of PPARG mRNA] (PMID 22989705)
- Rosiglitazone inhibits the reaction [Cisplatin results in decreased expression of PPARG mRNA] (PMID 36228751)
- wogonin inhibits the reaction [Cisplatin results in decreased expression of PPARG protein] (PMID 31103702)
- 6-chloro-2,3,4,9-tetrahydro-1H-carbazole-1-carboxamide inhibits the reaction [betanin inhibits the reaction [Cisplatin results in decreased expression of PPARGC1A mRNA]] (PMID 33661552)
- 6-chloro-2,3,4,9-tetrahydro-1H-carbazole-1-carboxamide inhibits the reaction [betanin inhibits the reaction [Cisplatin results in increased acetylation of PPARGC1A protein]] (PMID 33661552)
- betanin inhibits the reaction [Cisplatin results in decreased expression of PPARGC1A mRNA] (PMID 33661552)
- betanin inhibits the reaction [Cisplatin results in increased acetylation of PPARGC1A protein] (PMID 33661552)
- Linagliptin inhibits the reaction [Cisplatin results in decreased expression of PPARGC1A] (PMID 39102946)
- 3-methyladenine inhibits the reaction [Berberine inhibits the reaction [Cisplatin results in decreased phosphorylation of PRKAA1 protein]] (PMID 39645019)
- Berberine inhibits the reaction [Cisplatin results in decreased phosphorylation of PRKAA1 protein] (PMID 39645019)
- Curcumin inhibits the reaction [Cisplatin results in increased expression of PRKN protein] (PMID 28698153)
- Linagliptin inhibits the reaction [Cisplatin results in decreased expression of PRKN] (PMID 39102946)
- [Arsenic Trioxide co-treated with Curcumin] inhibits the reaction [Cisplatin results in increased expression of PTCH1 mRNA] (PMID 31612257)
- Arsenic Trioxide inhibits the reaction [Cisplatin results in increased expression of PTCH1 mRNA] (PMID 31612257)
- Curcumin inhibits the reaction [Cisplatin results in increased expression of PTCH1 mRNA] (PMID 31612257)
- ferulic acid inhibits the reaction [Cisplatin results in increased expression of PTGS2 mRNA] (PMID 36270770)
- Grape Seed Proanthocyanidins inhibits the reaction [Cisplatin results in increased expression of PTGS2 mRNA] (PMID 28371137)
- Resveratrol inhibits the reaction [Cisplatin results in increased expression of PTGS2 protein] (PMID 33587916)
- rhoifolin inhibits the reaction [Cisplatin results in increased expression of PTGS2 protein] (PMID 37915485)
- trichostatin A inhibits the reaction [Cisplatin results in decreased expression of RAB3B mRNA] (PMID 23558232)
- clemizole inhibits the reaction [Cisplatin results in increased expression of RAC1 protein] (PMID 37102204)
- Tretinoin promotes the reaction [Cisplatin results in increased expression of RARB mRNA] (PMID 21865574)
- 2-((aminocarbonyl)amino)-5-(4-fluorophenyl)-3-thiophenecarboxamide inhibits the reaction [Cisplatin results in increased phosphorylation of RELA protein] (PMID 28119452)
- 2-tert-butylhydroquinone inhibits the reaction [Cisplatin results in increased expression of RELA mRNA] (PMID 32565124)
- 3-methyladenine inhibits the reaction [Berberine inhibits the reaction [Cisplatin results in increased phosphorylation of RELA protein]] (PMID 39645019)
- 7-hydroxycoumarin inhibits the reaction [Cisplatin results in increased expression of RELA protein] (PMID 33522649)
- Berberine inhibits the reaction [Cisplatin results in increased phosphorylation of RELA protein] (PMID 39645019)
- Cisplatin affects the localization of and results in increased activity of RELA protein (PMID 25184746)
- Cisplatin results in increased acetylation of and affects the localization of RELA protein (PMID 39978533)
- fisetin inhibits the reaction [Cisplatin affects the localization of and results in increased activity of RELA protein] (PMID 25184746)
- Lipopolysaccharides inhibits the reaction [Omeprazole inhibits the reaction [Cisplatin results in increased phosphorylation of RELA protein]] (PMID 32418911)
- Omeprazole inhibits the reaction [Cisplatin results in increased phosphorylation of RELA protein] (PMID 30452898, 32418911)
- Pentoxifylline inhibits the reaction [Cisplatin results in increased expression of RELA protein] (PMID 32777238)
- Resveratrol inhibits the reaction [Cisplatin results in increased phosphorylation of RELA protein] (PMID 33587916)
- Rivaroxaban inhibits the reaction [Cisplatin results in increased phosphorylation of RELA protein] (PMID 36122812)
- Roflumilast inhibits the reaction [Cisplatin results in increased expression of RELA mRNA] (PMID 33757793)
- Silymarin inhibits the reaction [Cisplatin results in increased expression of RELA protein] (PMID 27616468)
- tangeretin inhibits the reaction [Cisplatin results in increased expression of RELA protein] (PMID 27616468)
- theaflavin inhibits the reaction [Cisplatin results in increased acetylation of and affects the localization of RELA protein] (PMID 39978533)
- tranilast inhibits the reaction [Cisplatin results in increased expression of RELA protein] (PMID 34047436)
- vanillin inhibits the reaction [Cisplatin results in increased expression of RELA protein] (PMID 29216766)
- Venlafaxine Hydrochloride inhibits the reaction [Cisplatin results in increased expression of RELA protein] (PMID 29852128)
- wogonin inhibits the reaction [Cisplatin results in increased expression of RELA protein] (PMID 31103702)
- trichostatin A promotes the reaction [Cisplatin results in decreased phosphorylation of RPS6KB1 protein] (PMID 29476062)
- [Arsenic Trioxide co-treated with Curcumin] inhibits the reaction [Cisplatin results in increased expression of SHH mRNA] (PMID 31612257)
- Arsenic Trioxide inhibits the reaction [Cisplatin results in increased expression of SHH mRNA] (PMID 31612257)
- Curcumin inhibits the reaction [Cisplatin results in increased expression of SHH mRNA] (PMID 31612257)
- 6-chloro-2,3,4,9-tetrahydro-1H-carbazole-1-carboxamide inhibits the reaction [betanin inhibits the reaction [Cisplatin results in decreased activity of SIRT1 protein]] (PMID 33661552)
- 6-chloro-2,3,4,9-tetrahydro-1H-carbazole-1-carboxamide inhibits the reaction [betanin inhibits the reaction [Cisplatin results in decreased expression of SIRT1 mRNA]] (PMID 33661552)
- 7-hydroxycoumarin inhibits the reaction [Cisplatin results in decreased expression of SIRT1 mRNA] (PMID 33522649)
- betanin inhibits the reaction [Cisplatin results in decreased activity of SIRT1 protein] (PMID 33661552)
- betanin inhibits the reaction [Cisplatin results in decreased expression of SIRT1 mRNA] (PMID 33661552)
- theaflavin inhibits the reaction [Cisplatin results in decreased expression of SIRT1 protein] (PMID 39978533)
- Cisplatin results in decreased expression of and results in decreased activity of SIRT3 protein (PMID 28698153)
- Curcumin inhibits the reaction [Cisplatin results in decreased expression of and results in decreased activity of SIRT3 protein] (PMID 28698153)
- Linagliptin inhibits the reaction [Cisplatin results in decreased expression of SIRT3 mRNA] (PMID 39102946)
- Metformin inhibits the reaction [Cisplatin results in decreased expression of SIRT3 mRNA] (PMID 36800006)
- Metformin inhibits the reaction [Cisplatin results in decreased expression of SIRT3 protein] (PMID 36800006)
- trichostatin A inhibits the reaction [Cisplatin results in decreased expression of SLC17A7 mRNA] (PMID 23558232)
- Acetylcysteine inhibits the reaction [Cisplatin results in increased expression of SLC22A24 protein] (PMID 26230185)
- JBP 485 inhibits the reaction [Cisplatin results in decreased expression of SLC22A6 mRNA] (PMID 22992436)
- JBP 485 inhibits the reaction [Cisplatin results in decreased expression of SLC22A8 mRNA] (PMID 22992436)
- diphenyldiselenide inhibits the reaction [Cisplatin results in increased expression of SLC2A2 protein] (PMID 32860823)
- ebselen inhibits the reaction [Cisplatin results in increased expression of SLC2A2 protein] (PMID 32860823)
- Metformin inhibits the reaction [Cisplatin affects the localization of SLC2A4 protein] (PMID 36800006)
- Ondansetron inhibits the reaction [Cisplatin results in increased expression of SLC31A1 protein] (PMID 38437957)
- SLC31A1 protein results in increased import of Cisplatin (PMID 23123662)
- SLC31A1 protein results in increased susceptibility to Cisplatin (PMID 19144690)
- [Cisplatin results in decreased expression of SLC5A1 mRNA] which affects the transport of Glucose (PMID 18656965)
- [Cisplatin results in decreased expression of SLC5A2 mRNA] which affects the transport of Glucose (PMID 18656965)
- Cisplatin inhibits the reaction [crocin results in decreased expression of SMAD2 protein] (PMID 32259551)
- crocin inhibits the reaction [Cisplatin results in increased expression of SMAD2 protein] (PMID 32259551)
- [Arsenic Trioxide co-treated with Curcumin] inhibits the reaction [Cisplatin results in increased expression of SMO mRNA] (PMID 31612257)
- Arsenic Trioxide inhibits the reaction [Cisplatin results in increased expression of SMO mRNA] (PMID 31612257)
- Curcumin inhibits the reaction [Cisplatin results in increased expression of SMO mRNA] (PMID 31612257)
- trichostatin A inhibits the reaction [Cisplatin results in decreased expression of SNAP25 mRNA] (PMID 23558232)
- 2-tert-butylhydroquinone inhibits the reaction [Cisplatin results in decreased expression of SOD1 mRNA] (PMID 32565124)
- Eicosanoids analog inhibits the reaction [Cisplatin results in decreased expression of SOD1 mRNA] (PMID 23603837)
- Sodium Acetate inhibits the reaction [Cisplatin results in decreased expression of SOD2 protein] (PMID 36372261)
- astragaloside A inhibits the reaction [Cisplatin results in increased expression of SQSTM1 protein] (PMID 30842369)
- Linagliptin inhibits the reaction [Cisplatin results in increased expression of SQSTM1] (PMID 39102946)
- 2-tert-butylhydroquinone inhibits the reaction [Cisplatin results in decreased expression of STAR mRNA] (PMID 32565124)
- 2-tert-butylhydroquinone inhibits the reaction [Cisplatin results in decreased expression of STAR protein] (PMID 32565124)
- rhoifolin inhibits the reaction [Cisplatin results in decreased expression of STAR mRNA] (PMID 37915485)
- Rivaroxaban inhibits the reaction [Cisplatin results in decreased expression of STAR mRNA] (PMID 36122812)
- trichostatin A inhibits the reaction [Cisplatin results in decreased expression of SYN2 mRNA] (PMID 23558232)
- [Cisplatin co-treated with clemizole] results in decreased expression of SYNPO protein (PMID 37102204)
- clemizole inhibits the reaction [Cisplatin results in decreased expression of SYNPO protein] (PMID 37102204)
- trichostatin A inhibits the reaction [Cisplatin results in decreased expression of SYP mRNA] (PMID 23558232)
- trichostatin A inhibits the reaction [Cisplatin results in decreased expression of SYT2 mRNA] (PMID 23558232)
- diphenyldiselenide inhibits the reaction [Cisplatin results in increased activity of TAT protein] (PMID 32860823)
- ebselen inhibits the reaction [Cisplatin results in increased activity of TAT protein] (PMID 32860823)
- [Arsenic Trioxide co-treated with Curcumin] inhibits the reaction [Cisplatin results in increased expression of TGFB1 mRNA] (PMID 31612257)
- Arsenic Trioxide inhibits the reaction [Cisplatin results in increased expression of TGFB1 mRNA] (PMID 31612257)
- crocin inhibits the reaction [Cisplatin results in increased expression of TGFB1 protein] (PMID 32259551)
- Curcumin inhibits the reaction [Cisplatin results in increased expression of TGFB1 mRNA] (PMID 31612257)
- N-(2-cyclohexyloxy-4-nitrophenyl)methanesulfonamide inhibits the reaction [Cisplatin results in increased expression of TGFB1 mRNA] (PMID 21256724)
- Pentoxifylline inhibits the reaction [Cisplatin results in increased expression of TGFB1 protein] (PMID 32777238)
- crocin inhibits the reaction [Cisplatin results in increased expression of TGFBR1 protein] (PMID 32259551)
- Pentoxifylline inhibits the reaction [Cisplatin results in increased expression of TGFBR1 mRNA] (PMID 32777238)
- Pentoxifylline inhibits the reaction [Cisplatin results in increased expression of TGFBR1 protein] (PMID 32777238)
- crocin inhibits the reaction [Cisplatin results in increased expression of TLR4 mRNA] (PMID 32259551)
- crocin inhibits the reaction [Cisplatin results in increased expression of TLR4 protein] (PMID 32259551)
- Grape Seed Proanthocyanidins inhibits the reaction [Cisplatin results in increased expression of TLR4 mRNA] (PMID 28371137)
- Lipopolysaccharides inhibits the reaction [Omeprazole inhibits the reaction [Cisplatin results in increased expression of TLR4 protein]] (PMID 32418911)
- Omeprazole inhibits the reaction [Cisplatin results in increased expression of TLR4 protein] (PMID 32418911)
- Ondansetron inhibits the reaction [Cisplatin results in increased expression of TLR4 protein] (PMID 38437957)
- 1,3-dimethylthiourea inhibits the reaction [Cisplatin results in increased expression of TNF mRNA] (PMID 12684229)
- 2-tert-butylhydroquinone inhibits the reaction [Cisplatin results in increased expression of TNF mRNA] (PMID 32565124)
- 7-hydroxycoumarin inhibits the reaction [Cisplatin results in increased expression of TNF protein] (PMID 33522649)
- acetovanillone inhibits the reaction [Cisplatin results in increased expression of TNF protein] (PMID 24291008)
- arjunolic acid inhibits the reaction [Cisplatin results in increased expression of TNF] (PMID 25130312)
- bisphenol A diglycidyl ether inhibits the reaction [Cisplatin results in increased expression of TNF mRNA] (PMID 22989705)
- bisphenol A diglycidyl ether inhibits the reaction [sinapinic acid inhibits the reaction [Cisplatin results in increased expression of TNF protein]] (PMID 32742113)
